# Casein kinase I isoform gamma-1 (gene CSNK1G1, UniProt A7E3X2, BMDBP01197)

Organism: Bos taurus
Type: enzyme
EC: 2.7.11.1
General function: Involved in ATP binding
Specific function: Serine/threonine-protein kinase. Casein kinases are operationally defined by their preferential utilization of acidic proteins such as caseins as substrates. It can phosphorylate a large number of proteins. Participates in Wnt signaling. Regulates fast synaptic transmission mediated by glutamate. Phosphorylates CLSPN (By similarity).

## Associated metabolites
ADP